NEGR1 (Homo sapiens): relations recorded in Comparative Toxicogenomics Database
Gene-to-gene relations here were derived automatically, often by joining two papers through a shared chemical. They need not mean that one gene acts on the other.

NEGR1 has its expression controlled by NOG [PMID 27188386].
NEGR1 is affected by 17beta-estradiol [PMID 21453500]; 2,2',5,5'-tetrachlorobiphenyl [PMID 36804509]; Aflatoxin B2 alpha [PMID 30157460]; Arsenic [PMID 24525453]; CGP 52608 [PMID 28238834]; N-methyl-4-phenylpyridinium [PMID 24810058]; aflatoxin B1 [PMID 27153756, 30157460]; all-trans-retinoic acid [PMID 21934132]; aristolochic acid A [PMID 33212167]; belinostat [PMID 27188386]; benzo[a]pyrene [PMID 30157460]; benzo[e]pyrene [PMID 30157460]; bisphenol A [PMID 31601247]; calcitriol [PMID 26485663]; cobalt dichloride [PMID 19320972]; cyclosporin A [PMID 27989131]; dorsomorphin [PMID 27188386]; doxorubicin [PMID 29803840]; entinostat [PMID 26272509, 27188386]; fulvestrant [PMID 31601247]; hydroquinone O-beta-D-glucopyranoside [PMID 17103032]; ivermectin [PMID 32959892]; methapyrilene [PMID 30157460]; nickel atom [PMID 24768652, 25583101]; nickel sulfate [PMID 22714537].
NEGR1 is affected by panobinostat [PMID 27188386]; phenylmercury acetate [PMID 27188386]; potassium chromate [PMID 22714537]; progesterone [PMID 21453500]; sunitinib [PMID 31533062]; thimerosal [PMID 27188386]; trichostatin A [PMID 24935251, 26705709, 27188386]; valproic acid [PMID 19101580, 23179753, 24383497, 25979313, 26272509, 27188386 and 1 more]; vorinostat [PMID 27188386].
NEGR1 is in a complex with RORA.